FERMT3 (fermitin family member 3)
Signalling relations curated in SPIKE. Organism: Homo sapiens.

Interacts with: EXOSC10 (Y2H) [PMID 15231747]